Organism: Homo sapiens
Source: PhosphoSitePlus regulatory sites

Modified sites with a known effect (1):
- S314 phosphorylation: PLIIRPDsGNPLDTV | domain NAPRTase | function: molecular association, regulation; enzymatic activity, induced | process: DNA repair, induced; cell growth, induced | other binding: Other (induced) | note: induces binding to phosphoribosyl pyrophosphate | PMID 36196536

Protein: NAMPT (nicotinamide phosphoribosyltransferase)
Protein type: Cell cycle regulation; Cofactor and Vitamin Metabolism - nicotinate and nicotinamide; Cytokine; EC 2.4.2.12; Transferase
UniProt: P43490
